Proteasomal Pup-dependent pathway in Mycobacterium tuberculosis (strain ATCC 25177 / H37Ra)

Class: Protein degradation

Member: Proteasome-associated ATPase, gene mpa (MRA_2130), UniProt A5U4E1
  Function: ATPase which is responsible for recognizing, binding, unfolding and translocation of pupylated proteins into the bacterial 20S proteasome core particle. May be essential for opening the gate of the 20S proteasome via an interaction with its C-terminus, thereby allowing substrate entry and access to the site of proteolysis. Thus, the C-termini of the proteasomal ATPase may function like a 'key in a lock' to induce gate opening and therefore regulate proteolysis.
  Evidence for the pathway: by sequence model
Member: Pup--protein ligase, gene pafA (MRA_2112), UniProt A5U4C3, EC 6.3.1.19
  ATP + [prokaryotic ubiquitin-like protein]-L-glutamate + [protein]-L-lysine = ADP + phosphate + N(6)-([prokaryotic ubiquitin-like protein]-gamma-L-glutamyl)-[protein]-L-lysine.
  Evidence for the pathway: by sequence model
Member: Proteasome subunit alpha, gene prcA (MRA_2124), UniProt A5U4D5
  Regulation: The formation of the proteasomal ATPase ARC-20S proteasome complex, likely via the docking of the C-termini of ARC into the intersubunit pockets in the alpha-rings, may trigger opening of the gate for substrate entry. Interconversion between the open-gate and close-gate conformations leads to a dynamic regulation of the 20S proteasome proteolysis activity.
  Location: Cytoplasm
  Function: Component of the proteasome core, a large protease complex with broad specificity involved in protein degradation.
  Evidence for the pathway: by sequence model
Member: Proteasome subunit beta, gene prcB (MRA_2125), UniProt A5U4D6, EC 3.4.25.1
  Cleavage of peptide bonds with very broad specificity.
  Regulation: The formation of the proteasomal ATPase ARC-20S proteasome complex, likely via the docking of the C-termini of ARC into the intersubunit pockets in the alpha-rings, may trigger opening of the gate for substrate entry. Interconversion between the open-gate and close-gate conformations leads to a dynamic regulation of the 20S proteasome proteolysis activity.
  Location: Cytoplasm
  Function: Component of the proteasome core, a large protease complex with broad specificity involved in protein degradation.
  Evidence for the pathway: by sequence model
Member: Prokaryotic ubiquitin-like protein Pup, gene pup (MRA_2126), UniProt A5U4D7
  Function: Protein modifier that is covalently attached to lysine residues of substrate proteins, thereby targeting them for proteasomal degradation. The tagging system is termed pupylation.
  Evidence for the pathway: by sequence model
